WDR27: innate immunity interactions
Curated in InnateDB. Organism: Homo sapiens.

ASNS interacts with WDR27 (physical association). two hybrid, PMID 25416956